Biosynthesis of cucurbitacin C in Cucumis sativus

Organism: Cucumis sativus (NCBI taxon 3659)
Biosynthetic class: terpene, Triterpene
Locus: MIBIG.BGC0001315.1
Annotation: completeness unknown, quality questionable.

Compounds
cucurbitacin C: C32H48O8, 560.7000 Da; class Higher terpenoid; SMILES CC(=O)OC(C)(C)/C=C/C(=O)[C@@](C)([C@H]1[C@@H](C[C@@]2([C@@]1(CC(=O)[C@@]3([C@H]2CC=C4[C@H]3CC[C@@H](C4(C)C)O)CO)C)C)O)O; structure evidence: NMR [doi:10.1038/nplants.2016.183]; database ids pubchem:5281317

Genes, in cluster order
Csa_6G088160 (KGN46388.1; 508 aa, - strand): hypothetical protein. predicted role: biosynthetic, additional; domains p450
Csa_6G088170 (KGN46389.1; 520 aa, + strand): hypothetical protein. predicted role: biosynthetic, additional; domains p450
Csa_6G088180 (KGN46390.1; 507 aa, - strand): hypothetical protein. predicted role: biosynthetic, additional; domains p450
Csa_6G088680 (KGN46391.1; 257 aa, - strand): hypothetical protein
Csa_6G088700 (KGN46392.1; 433 aa, - strand): hypothetical protein. predicted role: biosynthetic, additional; domains Transferase
Csa_6G088710 (KGN46393.1; 481 aa, + strand): hypothetical protein. predicted role: biosynthetic, additional; domains p450

References: PMID 25502595, doi:10.1038/nplants.2016.183